EC 4.2.3.107: (+)-car-3-ene synthase

Reaction catalysed:
- (2E)-geranyl diphosphate = (+)-car-3-ene + diphosphate
Other names: 3-carene cyclase
Comments:
- The enzyme reacts with (3S)-linalyl diphosphate twice as rapidly as geranyl diphosphate, but 25 times as rapidly as (3R)-linalyl diphosphate.
- It is assumed that (3S)-linalyl diphosphate is normally formed as an enzyme bound intermediate in the reaction.
- In the reaction the 5-pro-R hydrogen of geranyl diphosphate is eliminated during cyclopropane ring formation.
- In Picea abies (Norway spruce) and Picea sitchensis (Sitka spruce) terpinolene is also formed.
- See EC 4.2.3.113.
- (+)-car-3-ene is associated with resistance of Picea sitchensis (Sitka spruce) to white pine weevil.
Class: Lyases (EC 4.-.-.-) > Carbon-oxygen lyases (EC 4.2.-.-) > Acting on phosphates (EC 4.2.3.-)
Rhea reactions: (2E)-geranyl diphosphate = (+)-car-3-ene + diphosphate (RHEA:32539)
Cofactors recorded on its proteins: Mg(2+) (9), Mn(2+) (9)
Pathways recorded on its proteins:
- Terpene metabolism; oleoresin biosynthesis (9)
- Secondary metabolite biosynthesis; terpenoid biosynthesis (3)

Swiss-Prot proteins (9 in 6 organisms):
- Picea abies (Norway spruce) (Picea excelsa): JF67 (Q84SM8)
- Picea engelmannii x Picea glauca (Hybrid white spruce): TPS-3car1 (F2XF94)
- Picea glauca (White spruce) (Pinus glauca): 3CAR (C7ASI9)
- Picea sitchensis (Sitka spruce) (Pinus sitchensis): TPS-3car1 (F1CKI6), TPS-3car2 (F1CKI8), TPS-3car3 (F1CKI9)
- Pinus banksiana (Jack pine) (Pinus divaricata): TPS-(+)3car1 (R9QMW4), TPS-(+)3car2 (R9QMR6)
- Pinus contorta (Shore pine) (Lodgepole pine): TPS-(+)3car1 (R9QMW8)
